Pathway figure: Signaling crosstalk at the IKB module
Paper: Signaling Crosstalk Mechanisms That May Fine-Tune Pathogen-Responsive NFκB. Adewunmi Adelaja, et al. Front Immunol. 2019;10:433. PMC6614373, F5
Candidate Mus musculus genes, from OCR of the figure and alias matching: Ltbr, 20S, Nfkb2, 11S, ba

Caption: Signaling crosstalk at the IκB module. (A) The non-canonical NFκB signaling pathway can cross-regulate the canonical NFκB through NIK-IKK1-mediated degradation of IκBδ. High-molecular weight complexes of IκBδ trap RelA:p50 dimers in the cytoplasm to limit inflammatory NFκB activity. (B) Stimulus-responsive transcription initiation factors regulate the synthesis of IκBα. GCN2 and PKR phosphorylate eIF2α to inhibit IκBα synthesis in response to UV light and IFNβ, respectively. In contrast, phosphorylation of eIF4E by MNK1 stabilizes the IκBα mRNA. IFNγ promotes the proteolysis of IκBα/ε by upregulating the 11s cap of the immunoproteasome.
